Organism: Saccharomyces cerevisiae S288C
EC: 2.6.1.16

## Function
Involved in amino sugar synthesis (formation of chitin, supplies the amino sugars of asparagine-linked oligosaccharides of glycoproteins).

## Reactions catalysed
β-D-Fructose 6-phosphate + L-Glutamine => Glucosamine 6-phosphate + L-Glutamic acid

Enzyme or complex: Glucosamine-6-phosphate synthase (GFA1, UniProt P14742)